FDLAB syndrome
KEGG disease H02255
Also called: Traboulsi syndrome
Category: Congenital malformation

Facial dysmorphism, lens dislocation, anterior-segment abnormalities, and spontaneous filtering blebs (FDLAB) syndrome, also known as Traboulsi syndrome, is an autosomal recessive disorder. FDLAB syndrome is caused by mutations in ASPH that encodes aspartyl/asparaginyl beta-hydroxylase.

[Genes]
- ASPH (aspartate beta-hydroxylase)

[Classification]
- Human diseases in ICD-11 classification > 20 Developmental anomalies > Multiple developmental anomalies or syndromes > LD2F  Syndromes with multiple structural anomalies, without predominant body system involvement

[Cross-references]
- ICD-11: LD2F.1Y
- MeSH: C563293
- OMIM: 601552

[References]
- Patel N et al. Mutations in ASPH cause facial dysmorphism, lens dislocation, anterior-segment abnormalities, and spontaneous filtering blebs, or Traboulsi syndrome. Am J Hum Genet 94:755-9 (2014) doi:10.1016/j.ajhg.2014.04.002
- Mansour AM et al. Anterior segment imaging and treatment of a case with syndrome of ectopia lentis, spontaneous filtering blebs, and craniofacial dysmorphism. Case Rep Ophthalmol 4:84-90 (2013) doi:10.1159/000350951
